# SNF1

Organism: Saccharomyces cerevisiae S288C
Source: Gene Ontology annotations (SGD)

Targets (5):
- MIG1 (S000003003), transcription factor MIG1: target of protein serine/threonine kinase activity, direct assay, during or as part of cellular response to glucose starvation, PMID 11486005; target of protein serine/threonine kinase activity, direct assay, PMID 27524664; target of protein serine/threonine kinase activity, mutant phenotype, PMID 27524664
- SNF1 (S000002885), AMP-activated serine/threonine-protein kinase catalytic subunit SNF1: target of protein serine/threonine kinase activity, direct assay, PMID 2557546
- MIG2 (P53035), Mig2p: target of protein serine/threonine kinase activity, direct assay, PMID 27592031
- KCS1 (S000002424), inositol polyphosphate kinase KCS1: target of AMP-activated protein kinase activity, direct assay, during or as part of negative regulation of inositol phosphate biosynthetic process, PMID 38224949
- ARF3 (S000005620), Arf family GTPase ARF3: target of guanyl-nucleotide exchange factor activity, direct assay, during or as part of cellular response to glucose starvation, PMID 26198097

Regulator gene: S000002885, AMP-activated serine/threonine-protein kinase catalytic subunit SNF1
